Vitamin B6 metabolism in an organism that the file does not name
Subsystem of OptFlux repository model iCyh755, a genome-scale metabolic model of an organism that the file does not name. It holds 5 reactions and 4 genes.
The model file names no subsystems; reactions are grouped by the subsystem or pathway that their identifiers have in BiGG, VMH, KEGG or MetaCyc, so a group may be only a fragment of its pathway.

- H2O + O2 + Pyridoxamine phosphate => NH3 + H2O2 + Pyridoxal phosphate in the cytosol. Pyridoxamine-5'-phosphate:oxygen oxidoreductase (deaminating) (EC 1.4.3.5), encoded by Cyan8802_0957.
- O2 + Pyridoxine phosphate <=> H2O2 + H+ + Pyridoxal phosphate in the cytosol. Pyridoxine 5-phosphate:oxygen oxidoreductase (deaminating) (EC 1.4.3.5), encoded by Cyan8802_0957.
- H2O + NAD + D-Erythrose4-phosphate <=> NADH + 2 H+ + 4-Phosphoerythronate in the cytosol. D-erythrose 4-phosphate:NAD+ oxidoreductase (EC 1.2.1.72), encoded by Cyan8802_1697.
- NAD + 4-(Phosphonooxy)-threonine => NADH + H+ + 2-Amino-3-oxo-4-phosphonooxybutyrate in the cytosol. NAD-dependent threonine 4-phosphate dehydrogenase (EC 1.1.1.262), encoded by Cyan8802_2538.
- 1-deoxy-D-xylulose5-phosphate + 3-Amino-2-oxopropyl phosphate <=> 2 H2O + 2 H+ + Phosphate + Pyridoxine phosphate in the cytosol. pyridoxine 5'-phosphate synthase (EC 2.6.99.2), encoded by Cyan8802_4053.